Dichlorvos
organism not stated, Comparative Toxicogenomics Database, MeSH D004006

Dichlorvos results in decreased activity of protein:
- ACHE (PMID 18970436)
- GLUD1 (PMID 4004835)

Interactions in context:
- Dichlorvos inhibits the reaction [ACHE protein results in increased hydrolysis of acetylthiocholine iodide] (PMID 20466535)
- ALB protein binds to Dichlorvos (PMID 7115940)
- Trimedoxime promotes the reaction [ALB protein binds to Dichlorvos] (PMID 7115940)
- CHRM1 protein affects the susceptibility to Dichlorvos (PMID 1458168)
